# BCL11A (BCL11 transcription factor A)

Organism: Homo sapiens
Source: CollecTRI
Content: signed transcription factor to target gene interactions collected from curated and text-mined resources

Activated targets (6):
- DCC (DCC netrin 1 receptor): GEREDB; PMID 20534004
- FRZB (frizzled related protein): Pavlidis2021; PMID 22491945
- GATA1 (GATA binding protein 1): TRRUST; PMID 20542454, 23071749
- ID3 (inhibitor of DNA binding 3): Pavlidis2021; PMID 24591644
- MAP1B (microtubule associated protein 1B): GEREDB; PMID 19616629, 20534004
- TCF4 (transcription factor 4): Pavlidis2021; PMID 24591644

Repressed targets (5):
- HBG2 (hemoglobin subunit gamma 2): GOA, Pavlidis2021, SIGNOR; PMID 19153051, 20395365, 20712774, 23576758, 29606353
- HBE1 (hemoglobin subunit epsilon 1): ExTRI, Pavlidis2021; PMID 20395365, 23576758
- HBZ (hemoglobin subunit zeta): GOA; PMID 29606353
- HBG1 (hemoglobin subunit gamma 1): ExTRI, GEREDB, GOA, Pavlidis2021, SIGNOR; PMID 19657335, 20395365, 20712774, 23576758, 29606353
- HBB (hemoglobin subunit beta): Pavlidis2021; PMID 23576758

Targets with no sign in the literature, counted as activated by default (5):
- CD34 (CD34 molecule): ExTRI; PMID 11161790
- CDKN2A (cyclin dependent kinase inhibitor 2A): HTRI; PMID 19340300
- H3C12 (H3 clustered histone 12): ExTRI; PMID 15639232
- HBD (hemoglobin subunit delta): ExTRI; PMID 20395365
- SIRT1 (sirtuin 1): ExTRI; PMID 15639232
